MFP2 (Peroxisomal fatty acid beta-oxidation multifunctional protein MFP2, Q9ZPI5), Arabidopsis thaliana
============================================================

Lipid metabolism enzyme curated in SwissLipids (SLP:000000867). Curated reactions: 10.

1. (2E)-butenoyl-CoA + H2O => (3S)-hydroxybutanoyl-CoA (RHEA:26560)
2. (3S)-hydroxybutanoyl-CoA + NAD+ => acetoacetyl-CoA + H+ + NADH (RHEA:30800)
3. (2E)-octenoyl-CoA + H2O => (3S)-hydroxyoctanoyl-CoA (RHEA:31201)
4. (2E)-dodecenoyl-CoA + H2O => (3S)-3-hydroxydodecanoyl-CoA (RHEA:31077)
5. (2E)-tetradecenoyl-CoA + H2O => (3S)-hydroxytetradecanoyl-CoA (RHEA:31173)
6. NAD+ + (3S)-hydroxyhexanoyl-CoA => 3-oxohexanoyl-CoA + NADH + H+ (RHEA:31144)
7. NAD+ + (3S)-hydroxyoctanoyl-CoA => 3-oxooctanoyl-CoA + NADH + H+ (RHEA:31196)
8. (3S)-hydroxydodecanoyl-CoA + NAD+ => NADH + 3-oxododecanoyl-CoA + H+ (RHEA:31180)
9. NAD+ + (3S)-hydroxytetradecanoyl-CoA => NADH + 3-oxotetradecanoyl-CoA + H+ (RHEA:31168)
10. (2E)-hexenoyl-CoA + H2O => (3S)-hydroxyhexanoyl-CoA (RHEA:30549)